Pathway figure: TRAIL signaling pathway and some points of therapeutic intervention
Paper: On the TRAIL to successful cancer therapy? Predicting and counteracting resistance against TRAIL-based therapeutics. Lina Y. Dimberg, et al. Oncogene. ;32(11):1341-1350. PMC4502956, F2
Candidate Homo sapiens genes, from OCR of the figure and alias matching: BCL2, MCL1, BID

Caption: TRAIL signaling pathway and some points of therapeutic intervention. The functional TRAIL receptors DR4 and DR5 can be activated by proapoptotic receptor agonists such as Mapatumumab (DR4), Lexatumumab (DR5) and Dulanermin (both DR4 and DR5). Some drugs, such as HDAC inhibitors and proteasome inhibitors, augment apoptosis by upregulation of receptor expression. Caspase 8 is activated downstream of receptor activation. This activation is prevented by FLIP, which in turn is inhibited by AS-PTO and quercetin. The mitochondrial activation through Bid cleavage is counteracted by pro-survival BCL2 protein family members such as BCL2 and MCL1, which can be downregulated by HA 14-1 and ABT-737. Further downstream, caspase 9 activation is prevented by survivin, which can be pharmacologically inhibited by cisplatin and SM-164. For additional details, please refer to the text.
